Inorganic Ion  Metabolism in Lactiplantibacillus plantarum
Subsystem of Ankrah2021 - Genome scale metabolic model of Drosophila gut microbe Lactobacillus plantarum (BioModels MODEL2002040006), a genome-scale metabolic model of Lactiplantibacillus plantarum. It holds 1 reaction and 3 genes.

1. Arsenate reductase, EC 1.20.4.1
   arsenate + 2 Reduced glutathione -> arsenite + Oxidized glutathione + H2O  (cytoplasm)
   Genes: LpDm1_3071 or LpDm1_1661 or LpDm1_1448